Organism: Pseudomonas aeruginosa PAO1
Location: Cytoplasmic
General function: regulation of transcription, DNA-templated
Specific function: sequence-specific DNA binding, sequence-specific DNA binding transcription factor activity

Protein: probable transcriptional regulator (PA2028)